Transcription factor: Crebbp (CREB binding protein)
Organism: Mus musculus
Source: TRRUST v2
Content: regulatory links found by sentence-based text mining and checked by hand

Activated targets (14):
- Alx1 (ALX homeobox 1): PMID 12929931
- Birc5 (baculoviral IAP repeat-containing 5): PMID 15782138
- Crx (cone-rod homeobox): PMID 10708567
- Cryab (crystallin, alpha B): PMID 11943779
- Cyp11a1 (cytochrome P450, family 11, subfamily a, polypeptide 1): PMID 12101186
- Fos (Fos proto-oncogene, AP-1 transcription factor subunit): PMID 11083868
- Foxp3 (forkhead box P3): PMID 25154413
- Hinfp (histone H4 transcription factor): PMID 17826007
- Hmox1 (heme oxygenase 1): PMID 17313370
- Mt1 (metallothionein 1): PMID 18458062
- Nfkb1 (nuclear factor of kappa light polypeptide gene enhancer in B cells 1, p105): PMID 11463834
- Spib (Spi-B transcription factor (Spi-1/PU.1 related)): PMID 11864910
- Tnf (tumor necrosis factor): PMID 10760264, 12509451
- Trp53 (transformation related protein 53): PMID 19220000, 15154850

Repressed targets (3):
- Setdb1 (SET domain, bifurcated 1): PMID 18319327
- Crebbp (CREB binding protein): PMID 14670297
- Fth1 (ferritin heavy polypeptide 1): PMID 10066817

Targets, direction not stated (24):
- Bcl2 (B cell leukemia/lymphoma 2): PMID 16982684
- Clock (clock circadian regulator): PMID 14645221
- Cripto (cripto, EGF-CFC family member): PMID 19651603
- Ep300 (E1A binding protein p300): PMID 15154850
- Esr1 (estrogen receptor 1 (alpha)): PMID 21191649
- F7 (coagulation factor VII): PMID 19996301
- Fosb (Fos B proto-oncogene, AP-1 transcription factor subunit): PMID 16380431
- Gh (growth hormone): PMID 22890843
- Grip1 (glutamate receptor interacting protein 1): PMID 14966289
- Hgf (hepatocyte growth factor): PMID 20852387
- Ifnb1 (interferon beta 1, fibroblast): PMID 20660350
- Il6 (interleukin 6): PMID 10542243, 20351184
- Krt16 (keratin 16): PMID 12954631
- Ldha (lactate dehydrogenase A): PMID 9632793
- Med1 (mediator complex subunit 1): PMID 17641689
- Myh1 (myosin, heavy polypeptide 1, skeletal muscle, adult): PMID 17210568
- Nfya (nuclear transcription factor-Y alpha): PMID 8706809
- Nfyb (nuclear transcription factor-Y beta): PMID 8706809
- Npas2 (neuronal PAS domain protein 2): PMID 14645221
- Per1 (period circadian clock 1): PMID 20930143
- Rs1 (retinoschisis (X-linked, juvenile) 1 (human)): PMID 18927113
- Socs3 (suppressor of cytokine signaling 3): PMID 17947670, 18571793
- Sst (somatostatin): PMID 11689682
- Star (steroidogenic acute regulatory protein): PMID 15026184
